Pathway figure: Mutations Affecting Genes in the Proximal T-Cell Receptor Signaling Pathway in Peripheral T-Cell Lymphoma
Paper: Mutations Affecting Genes in the Proximal T-Cell Receptor Signaling Pathway in Peripheral T-Cell Lymphoma. Xiaoqian Liu, et al. Cancers (Basel). 2022 Aug;14(15):3716. PMC9367541, F1
Text mining of the figure suggests these Homo sapiens genes: PDK1, MTOR, CD28, GRB2, ITK, LCK, MALT1, RHOA, CARD11, BCL10, SOS1, PLCG1, FYN, VAV1, CD4, CDC42, ZAP70

Caption: Mutations in the TCR signaling pathway. Mutations of TCR signaling-related genes in PTCL. The intracellular pathways after TCR ligation and costimulatory activation were reconstructed from published studies. From left to right: (1) PI3K pathway after CD28/TCR-dependent FYN phosphorylation and ultimately resulting in activation of mTOR and NF-κB pathways; (2) AP-1/MAPK pathway that comprises MALT1-induced JNK activation, and PLCγ1-GRB2/SOS–induced MAPK activation; (3) NF-κB/NFAT pathway proximally initiated by ITK-dependent PLCγ1 activation; and (4) GTPase-dependent pathway, including RHOA, responsible for cytoskeleton remodeling upon costimulatory/TCR activation. Asterisks indicate mutations affecting the respective molecules.
